Organism: Homo sapiens

Ligands in cell-cell communication lists:
- SST (Somatostatin): listed by Baccin 2019 (via LIANA), CellCall (via LIANA), CellChatDB (via LIANA), CellChatDB v2, CellPhoneDB v5, CellTalkDB, Cellinker (via LIANA), ConnectomeDB2025, EMBRACE (via LIANA), Guide to Pharmacology (via LIANA), HPMR (via LIANA), LIANA consensus, LRdb, NeuronChatDB, NicheNet v1, NicheNet v2, OmniPath ligrecextra, Pavlicev 2017, Qiao 2014, Ramilowski 2015, connectomeDB2020, iTALK; SOMATOSTATIN signalling; secreted signaling; KEGG: hsa04080; Signaling by Somatostatin; ligand-receptor; Neuropeptide; secreted ligand; literature supported; stimulation; PMID 10598788, 8702767, 9784130, 8769372, 9650799, 15333679, 7988476, 11520208, 9724791, 9652348, 1346068, 35578016, 35446253, 35739238, 36138141, 35595746
- CORT (Cortistatin): listed by Baccin 2019 (via LIANA), CellChatDB (via LIANA), CellChatDB v2, CellPhoneDB v5, CellTalkDB, Cellinker (via LIANA), ConnectomeDB2025, EMBRACE (via LIANA), Guide to Pharmacology (via LIANA), LIANA consensus, LRdb, NeuronChatDB, NicheNet v1, NicheNet v2, OmniPath ligrecextra, Pavlicev 2017, Qiao 2014, Ramilowski 2015, connectomeDB2020, iTALK; SOMATOSTATIN signalling; secreted signaling; KEGG: hsa04080; Signaling by Somatostatin; ligand-receptor; Neuropeptide; secreted ligand; literature supported; stimulation; PMID 10598788, 9125122, 9650799, 15333679
- SHANK1 (SH3 and multiple ankyrin repeat domains protein 1): listed by Baccin 2019 (via LIANA), CellTalkDB, EMBRACE (via LIANA), LIANA consensus, LRdb, OmniPath ligrecextra, Ramilowski 2015, connectomeDB2020, iTALK; plasma membrane ligand; literature supported; PMID 10551867, 11087996
- (-)-Morphine: listed by MetaLinksDB; metabolite binding; score 382
- 2-Arachidonyl Glycerol ether: listed by MetaLinksDB; metabolite binding; score 205
- AGT (Angiotensinogen): listed by NicheNet v1; predicted
- ANXA1 (Annexin A1): listed by NicheNet v1; predicted
- APLN (Apelin): listed by NicheNet v1; predicted
- APP (Amyloid-beta precursor protein): listed by NicheNet v1; predicted
- Acetaldehyde: listed by MetaLinksDB; metabolite binding; score 322
- Acetylcholine: listed by MetaLinksDB; metabolite activation; score 921
- Adenosine: listed by MetaLinksDB; metabolite binding; score 921
- Alfentanil: listed by MetaLinksDB; metabolite binding; score 273
- Amitriptyline: listed by MetaLinksDB; metabolite binding; score 286
- Amoxapine: listed by MetaLinksDB; metabolite binding; score 214
- Amphetamine: listed by MetaLinksDB; metabolite binding; score 275
- Anandamide: listed by MetaLinksDB; metabolite binding; score 211
- C3 (Complement C3): listed by NicheNet v1; predicted
- C5 (Complement C5): listed by NicheNet v1; predicted
- CCL19 (C-C motif chemokine 19): listed by NicheNet v1; predicted
- CCL20 (C-C motif chemokine 20): listed by NicheNet v1; predicted
- CCL21 (C-C motif chemokine 21): listed by NicheNet v1; predicted
- CCL25 (C-C motif chemokine 25): listed by NicheNet v1; predicted
- CCL27 (C-C motif chemokine 27): listed by NicheNet v1; predicted
- CCL28 (C-C motif chemokine 28): listed by NicheNet v1; predicted
- CCL5 (C-C motif chemokine 5): listed by NicheNet v1; predicted
- CXCL10 (C-X-C motif chemokine 10): listed by NicheNet v1; predicted
- CXCL11 (C-X-C motif chemokine 11): listed by NicheNet v1; predicted
- CXCL12 (Stromal cell-derived factor 1): listed by NicheNet v1; predicted
- CXCL13 (C-X-C motif chemokine 13): listed by NicheNet v1; predicted
- CXCL16 (C-X-C motif chemokine 16): listed by NicheNet v1; predicted
- CXCL2 (C-X-C motif chemokine 2): listed by NicheNet v1; predicted
- CXCL3 (C-X-C motif chemokine 3): listed by NicheNet v1; predicted
- CXCL5 (C-X-C motif chemokine 5): listed by NicheNet v1; predicted
- CXCL6 (C-X-C motif chemokine 6): listed by NicheNet v1; predicted
- CXCL9 (C-X-C motif chemokine 9): listed by NicheNet v1; predicted
- Carvedilol: listed by MetaLinksDB; metabolite binding; score 274
- Chlorpromazine: listed by MetaLinksDB; metabolite binding; score 267
- Ciprofloxacin: listed by MetaLinksDB; metabolite binding; score 282
- Clenbuterol: listed by MetaLinksDB; metabolite binding; score 276
- Cyclohexylamine: listed by MetaLinksDB; metabolite binding; score 307
- D-Mannose: listed by MetaLinksDB; metabolite binding; score 322
- Desipramine: listed by MetaLinksDB; metabolite binding; score 280
- Dopamine: listed by MetaLinksDB; metabolite binding; score 945
- GAL (Galanin peptides): listed by NicheNet v1; predicted
- Glycine: listed by MetaLinksDB; metabolite binding; score 345
- HEBP1 (Heme-binding protein 1): listed by NicheNet v1; predicted
- Histamine: listed by MetaLinksDB; metabolite binding; score 935; metabolite activation
- INSL5 (Insulin-like peptide INSL5): listed by NicheNet v1; predicted
- KNG1 (Kininogen-1): listed by NicheNet v1; predicted
- MG(0:0/20:4(5Z,8Z,11Z,14Z)/0:0): listed by MetaLinksDB; metabolite binding; score 910
- NMS (Neuromedin-S): listed by NicheNet v1; predicted
- NMU (Neuromedin-U): listed by NicheNet v1; predicted
- NPB (Neuropeptide B): listed by NicheNet v1; predicted
- NPW (Neuropeptide W): listed by NicheNet v1; predicted
- NPY (Pro-neuropeptide Y): listed by NicheNet v1; predicted
- Norepinephrine: listed by MetaLinksDB; metabolite binding; score 928
- Nortriptyline: listed by MetaLinksDB; metabolite binding; score 286
- Oxymetazoline: listed by MetaLinksDB; metabolite binding; score 270
- PA(16:0/16:0): listed by MetaLinksDB; metabolite binding; score 322
- PDYN (Proenkephalin-B): listed by NicheNet v1; predicted
- PE(16:0/16:0): listed by MetaLinksDB; metabolite binding; score 322
- PENK (Proenkephalin-A): listed by NicheNet v1; predicted
- PF4 (Platelet factor 4): listed by NicheNet v1; predicted
- PMCH (Pro-MCH): listed by NicheNet v1; predicted
- PNOC (Prepronociceptin): listed by NicheNet v1; predicted
- POMC (Pro-opiomelanocortin): listed by NicheNet v1; predicted
- PPBP (Platelet basic protein): listed by NicheNet v1; predicted
- PPY (Pancreatic polypeptide prohormone): listed by NicheNet v1; predicted
- PYY (Peptide YY): listed by NicheNet v1; predicted
- Palmitic acid: listed by MetaLinksDB; metabolite binding; score 467; metabolite activation
- Polyoxyethylene 40 monostearate: listed by MetaLinksDB; metabolite binding; score 287
- Prazosin: listed by MetaLinksDB; metabolite binding; score 366
- Prostaglandin E1: listed by MetaLinksDB; metabolite binding; score 271
- Prostaglandin E2: listed by MetaLinksDB; metabolite binding; score 928
- RLN3 (Relaxin-3): listed by NicheNet v1; predicted
- Retinal: listed by MetaLinksDB; metabolite binding; score 322
- SAA1 (Serum amyloid A-1 protein): listed by NicheNet v1; predicted
- Serotonin: listed by MetaLinksDB; metabolite binding; score 928
- Tamsulosin: listed by MetaLinksDB; metabolite binding; score 325
- Thioproperazine: listed by MetaLinksDB; metabolite binding; score 275
- Thymidine: listed by MetaLinksDB; metabolite binding; score 205
- Trazodone: listed by MetaLinksDB; metabolite binding; score 209
- Trehalose: listed by MetaLinksDB; metabolite binding; score 322
- Valsartan: listed by MetaLinksDB; metabolite binding; score 417; metabolite activation
- beta-Ionone: listed by MetaLinksDB; metabolite binding; score 322

Receptor: SSTR2
Protein name: Somatostatin receptor type 2